Hexachlorocyclohexane
Capra, Comparative Toxicogenomics Database, MeSH D001556

Hexachlorocyclohexane results in decreased activity of protein:
- CTSB (PMID 8406551)
